Impact of the Deepwater Horizon Oil Spill upon Lung Health—Mouse Model-Based RNA-Seq Analyses
The Impact of the Deepwater Horizon Oil Spill upon Lung Health—Mouse Model-Based RNA-Seq Analyses . Yao-Zhong Liu, et al. Int J Environ Res Public Health. 2020 Aug;17(15):5466. PMC7432840, F3a

Example KEGG pathways upregulated by 1/10 SAF oil in male mice. (A) Cytokine-cytokine receptor interaction pathway; (B) IL-17 signaling pathway.
